di-trans,poly-cis-undecaprenyl phosphate biosynthesis (MetaCyc pathway)

4 reactions in ModelSEED biochemistry, ordered through shared intermediates.

1. 7 Isopentenyldiphosphate + trans,trans,cis-Geranylgeranyl diphosphate => 7 PPi + Bactoprenyl diphosphate
  (2E,6E)-farnesyl-diphosphate:isopentenyl-diphosphate cistransferase (adding 8 isopentenyl units), rxn04308; EC 2.5.1.31
2. H2O + Bactoprenyl diphosphate => Phosphate + H+ + Undecaprenylphosphate
  undecaprenyl-diphosphate phosphohydrolase, rxn03901; EC 3.6.1.27
3. 8 Isopentenyldiphosphate + Farnesyldiphosphate => 8 PPi + Bactoprenyl diphosphate
  Undecaprenyl diphosphate synthase, rxn09345; EC 2.5.1.31
4. H2O + Bactoprenyl diphosphate => Phosphate + H+ + di-trans,poly-cis-Undecaprenyl phosphate
  C55-isoprenyl pyrophosphatase, rxn27419; EC 3.6.1.27; dG'0 -6.7 +/- 1.5 kcal/mol (dGPredictor)

Classes: Polyprenyl Biosynthesis; Cofactor, Prosthetic Group, Electron Carrier, and Vitamin Biosynthesis

Contained in: polyisoprenoid biosynthesis (E. coli)